An enzyme

Reaction
phosphoenolpyruvate + [beta-D-GlcA-(1->4)-2-O-Ac-beta-D-GlcA-(1->4)-beta-D-Glc-(1->4)-[3-O-(CH3CH(OH)CH2C(O))-4,6-CH3(COO-)C-beta-D-Gal-(1->4)-beta-D-Glc-(1->4)-beta-D-Glc-(1->4)-beta-D-Glc-(1->6)]-2(or 3)-O-Ac-alpha-D-Glc-(1->6)]n = [beta-D-GlcA-(1->4)-2-O-Ac-beta-D-GlcA-(1->4)-beta-D-Glc-(1->4)-[3-O-(CH3CH(OH)CH2C(O))-4,6-CH3(COO-)C-beta-D-Gal-(1->3)-4,6-CH3(COO-)C-beta-D-Glc-(1->4)-beta-D-Glc-(1->4)-beta-D-Glc-(1->6)]-2(or 3)-O-Ac-alpha-D-Glc-(1->6)]n + phosphate

Substrates
phosphoenolpyruvate; [beta-D-GlcA-(1->4)-2-O-Ac-beta-D-GlcA-(1->4)-beta-D-Glc-(1->4)-[3-O-(CH3CH(OH)CH2C(O))-4,6-CH3(COO-)C-beta-D-Gal-(1->4)-beta-D-Glc-(1->4)-beta-D-Glc-(1->4)-beta-D-Glc-(1->6)]-2-O-Ac-alpha-D-Glc-(1->6)]n; [beta-D-GlcA-(1->4)-2-O-Ac-beta-D-GlcA-(1->4)-beta-D-Glc-(1->4)-[3-O-(CH3CH(OH)CH2C(O))-4,6-CH3(COO-)C-beta-D-Gal-(1->4)-beta-D-Glc-(1->4)-beta-D-Glc-(1->4)-beta-D-Glc-(1->6)]-3-O-Ac-alpha-D-Glc-(1->6)]n

Products
[beta-D-GlcA-(1->4)-2-O-Ac-beta-D-GlcA-(1->4)-beta-D-Glc-(1->4)-[3-O-(CH3CH(OH)CH2C(O))-4,6-CH3(COO-)C-beta-D-Gal-(1->3)-4,6-CH3(COO-)C-beta-D-Glc-(1->4)-beta-D-Glc-(1->4)-beta-D-Glc-(1->6)]-2-O-Ac-alpha-D-Glc-(1->6)]n; [beta-D-GlcA-(1->4)-2-O-Ac-beta-D-GlcA-(1->4)-beta-D-Glc-(1->4)-[3-O-(CH3CH(OH)CH2C(O))-4,6-CH3(COO-)C-beta-D-Gal-(1->3)-4,6-CH3(COO-)C-beta-D-Glc-(1->4)-beta-D-Glc-(1->4)-beta-D-Glc-(1->6)]-3-O-Ac-alpha-D-Glc-(1->6)]n; phosphate

Name of this enzyme: Rhizobium leguminosarum exopolysaccharide glucosyl ketal-pyruvate-transferase
EC 2.5.1.98
Class: Transferases > Transferring alkyl or aryl groups, other than methyl groups > Transferring alkyl or aryl groups, other than methyl groups (only sub-subclass identified to date)
Systematic name: phosphoenolpyruvate:[beta-D-GlcA-(1->4)-2-O-Ac-beta-D-GlcA-(1->4)-beta-D-Glc-(1->4)-[3-O-CH3-CH2CH(OH)C(O)-4,6-CH3(COO-)C-beta-D-Gal-(1->4)-beta-D-Glc-(1->4)-beta-D-Glc-(1->4)-beta-D-Glc-(1->6)]-2(or 3)-O-Ac-alpha-D-Glc-(1->6)]n 4,6-O-(1-carboxyethan-1,1-diyl)transferase
Also called: PssM; phosphoenolpyruvate:[D-GlcA-beta-(1->4)-2-O-Ac-D-GlcA-beta-(1->4)-D-Glc-beta-(1->4)-[3-O-CH3-CH2CH(OH)C(O)-D-Gal-beta-(1->4)-D-Glc-beta-(1->4)-D-Glc-beta-(1->4)-D-Glc-beta-(1->6)]-2(or 3)-O-Ac-D-Glc-alpha-(1->6)]n 4,6-O-(1-carboxyethan-1,1-diyl)transferase

Comment
The enzyme is responsible for pyruvylation of the subterminal glucose in the acidic octasaccharide repeating unit of the exopolysaccharide of Rhizobium leguminosarum (bv. viciae strain VF39) which is necessary to establish nitrogen-fixing symbiosis with Pisum sativum, Vicia faba, and Vicia sativa.

Orthologs
exopolysaccharide glucosyl ketal-pyruvate-transferase (pssM, K21154)

History
EC 2.5.1.98 created 2012, modified 2018

References
Ivashina TV et al. Mutation in the pssM gene encoding ketal pyruvate transferase leads to disruption of Rhizobium leguminosarum bv. viciae-Pisum sativum symbiosis. J Appl Microbiol 109:731-42 (2010) PMID:20233262
